EC 1.4.1.1: alanine dehydrogenase (BRENDA) (part 5 of 9)
Reaction: L-alanine + H2O + NAD+ = pyruvate + NH3 + NADH + H+

Ki:
- 0.092 mM for pyruvate; Rhizobium sp. [Smith 1993]
- 0.12 mM for NADH (pH 8.5, 82°C); Archaeoglobus fulgidus [Schröder 2004]
- 0.64 mM for D-Cys; Bacillus subtilis [Vali 1980]
- 0.71 mM for D-Cys (at pH 8.6); Bacillus subtilis [Forde 2005]
- 0.9 mM for D-Cys; Bacillus subtilis [Vali 1980]
- 1 mM for L-Ala; Rhizobium sp. [Smith 1993]
- 1.6 mM for L-Ala (with respect to NADH); Streptomyces clavuligerus [Aharonowitz 1980]
- 1.88 mM for D-Cys (at pH 7.4); Bacillus subtilis [Forde 2005]
- 16.8 mM for L-Ala (pH 8.5, 82°C); Archaeoglobus fulgidus [Schröder 2004]
- 2 mM for L-Ala (with respect to NH4+); Streptomyces clavuligerus [Aharonowitz 1980]
- 20 mM for D-Ala; Bacillus subtilis [Vali 1980]
- 27.8 mM for pyruvate (pH 8.5, 82°C); Archaeoglobus fulgidus [Schröder 2004]
- 3 mM for L-Ala (with respect to pyruvate); Streptomyces clavuligerus [Aharonowitz 1980]
- 3.7 mM for NH4+; Rhizobium sp. [Smith 1993]
- 4.7 mM for L-2-aminobutyrate (pH 8.5, 82°C); Archaeoglobus fulgidus [Schröder 2004]
- 4.8 mM for 2-Ketobutyrate (pH 8.5, 82°C); Archaeoglobus fulgidus [Schröder 2004]
- 5 mM for D-Ala; Bacillus subtilis [Vali 1980]

IC50:
- 0.00058 mM for tert-butyl 3-carbamoyl-2-(4-chlorobenzamido)-4,5-dihydrothieno[2,3-c]pyridine-6(7H)-carboxylate (pH 10.2, 37°C); Mycobacterium tuberculosis [Saxena 2015]
- 0.00064 mM for 6-acetyl-2-(4-chlorobenzamido)-4,5,6,7-tetrahydrothieno[2,3-c]pyridine-3-carboxamide (pH 10.2, 37°C); Mycobacterium tuberculosis [Saxena 2015]
- 0.00134 mM for 5-(4-(benzyloxy)benzylidene)-3-(2,5-dimethylphenyl)-2-iminothiazolidin-4-one (pH 10.2, 37°C); Mycobacterium tuberculosis [Saxena 2015]
- 0.00174 mM for 5-(4-(benzyloxy)benzylidene)-3-(2,6-dimethylphenyl)-2-iminothiazolidin-4-one (pH 10.2, 37°C); Mycobacterium tuberculosis [Saxena 2015]
- 0.00182 mM for 2-ethyl-N-phenethyl-5,6,7,8-tetrahydrobenzo[4,5]thieno[2,3-d]pyrimidin-4-amine (pH and temperature not specified in the publication); Mycobacterium tuberculosis [Jeong 2019]
- 0.0038 mM for 1-(isonicotinamido)-N2,N4-bis(benzo[d]thiazol-2-yl)azetidine-2,4-dicarboxamide (pH not specified in the publication, temperature not specified in the publication); Mycobacterium tuberculosis [Reshma 2016]
- 0.00383 mM for 1-(isonicotinamido)-N2,N4-bis(benzo[d]thiazol-2-yl)azetidine-2,4-dicarboxamide (pH and temperature not specified in the publication); Mycobacterium tuberculosis [Jeong 2019]
- 0.00814 mM for 4-(furan-2-ylmethylene)-1-phenylpyrazolidine-3,5-dione (pH and temperature not specified in the publication); Mycobacterium tuberculosis [Jeong 2019]
- 0.0092 mM for 1-(isonicotinamido)-N2,N4-bis(phenyl)azetidine-2,4-dicarboxamide (pH not specified in the publication, temperature not specified in the publication); Mycobacterium tuberculosis [Reshma 2016]

KM:
- Michaelis-Menten kinetics; Amycolatopsis sulphurea [Aktas 2021]
- kinetics of ald and glyoxylate dehydrogenae activities, overview; Mycobacterium tuberculosis [Giffin 2012]
- 0.009-0.098 mM for NADH (pH and temperature not specified in the publication); Mycobacterium tuberculosis [Jeong 2019]
- 0.01 mM for NAD+ (30°C, mutant enzyme R199I); Shewanella sp. [Ashida 2004]
- 0.01 mM for NADH; Lysinibacillus sphaericus [Ohshima 1989]
- 0.014 mM for L-norvaline; Lysinibacillus sphaericus [Ohashima 1979]
- 0.014 mM for NADH (wild-type, pH 8.3, 30°C); Bacillus subtilis [Lerchner 2016]
- 0.017 mM for NADH; Priestia megaterium [Baysal 2002]
- 0.018 mM for L-Ala; Lysinibacillus sphaericus [Ohashima 1979]
- 0.02 mM for L-Val; Lysinibacillus sphaericus [Ohashima 1979]
- 0.02 mM for NADH; Phormidium lapideum [Sawa 1994]
- 0.02 mM for NADH (pH 8.5, 82°C); Archaeoglobus fulgidus [Schröder 2004]
- 0.022 mM for NADH; Rhizobium sp. [Smith 1993]
- 0.023 mM for NADH; Bacillus subtilis [Yoshida 1965, Vali 1980, Brunhuber 1994]
- 0.029 mM for NADH; Kitasatospora aureofaciens [Vancurova 1988, Brunhuber 1994]
- 0.031 mM for NADH; Halobacterium salinarum [Brunhuber 1994]
- 0.032 mM for NADPH (mutant D196A/L197R, pH 8.3, 30°C); Bacillus subtilis [Lerchner 2016]
- 0.035 mM for NAD+ (30°C, wild-type enzyme); Shewanella sp. [Ashida 2004]
- 0.035 mM for NADH; Bacillus subtilis, Thermus thermophilus [Vali 1980, Brunhuber 1994]
- 0.036 mM for NAD+ (45°C, wild-type enzyme); Phormidium lapideum [Ashida 2004]
- 0.036 mM for NAD+ (pH 10.0); Streptomyces phaeochromogenes [Itoh 1983]
- 0.037 mM for NADH; Bacillus cereus [Brunhuber 1994]
- 0.037 mM for NADH (soluble enzyme); Bacillus cereus [Muresan 1983]
- 0.0384 mM for NADH (pH 6.4, 22°C, recombinant His6-tagged enzyme); Mycobacterium tuberculosis [Giffin 2012]
- 0.039 mM for L-Ser; Lysinibacillus sphaericus [Ohashima 1979]
- 0.04 mM for NAD+; Phormidium lapideum [Sawa 1994]
- 0.04 mM for NAD+ (pH 10.0, 10°C or 15°C); Shewanella sp. [Irwin 2003]
- 0.04 mM for NADH; Bilophila wadsworthia [Laue 2000]
- 0.04 mM for NADH (pH 10.0, 5°C); Shewanella sp. [Irwin 2003]
- 0.044 mM for NADH; Bradyrhizobium japonicum [Mueller 1982]
- 0.047 mM for NADH; Streptomyces phaeochromogenes [Itoh 1983]
- 0.049 mM for L-alanine (pH 10.2, 37°C); Mycobacterium tuberculosis [Saxena 2015]
- 0.05 mM for NAD+ (pH 10.0, 25°C); Shewanella sp. [Irwin 2003]
- 0.05 mM for NADH; Streptomyces fradiae [Vancura 1989]
- 0.0512 mM for pyruvate; Priestia megaterium [Baysal 2002]
- 0.055 mM for NADH; Desulfovibrio desulfuricans [Germano 1968]
- 0.059 mM for NADH; Pseudomonas sp. [Brunhuber 1994]
- 0.067 mM for NADH; Rhodobacter capsulatus [BRENDA reference 349567]
- 0.07 mM for NAD+ (pH 10.0, 35°C); Shewanella sp. [Irwin 2003]
- 0.077 mM for NADH; Geobacillus stearothermophilus [Sakamoto 1990]
- 0.08 mM for NADH (pH 10.0, 25°C or 40°C); Shewanella sp. [Irwin 2003]
- 0.085 mM for L-2-aminobutyrate (pH 8.5, 82°C); Archaeoglobus fulgidus [Schröder 2004]
- 0.086 mM for NADH; Bacillus japonicum [Brunhuber 1994]
- 0.09 mM for NADH; Priestia megaterium [Honorat 1990]
- 0.09 mM for NADH (25°C); Vibrio proteolyticus [Kato 2003]
- 0.093 mM for NADH; Lysinibacillus sphaericus [Ohshima 1989]
- 0.098 mM for NADH; Rhizobium sp. [Smith 1993]
- 0.0982 mM for NADH; Mycobacterium tuberculosis [Hutter 1999]
- 0.1 mM for NAD+ (pH 10.0, 45°C); Shewanella sp. [Irwin 2003]
- 0.1 mM for NADH; Lysinibacillus sphaericus [Ohshima 1990]
- 0.11 mM for NAD+; Kitasatospora aureofaciens [Vancurova 1988, Brunhuber 1994]
- 0.11 mM for pyruvate; Anabaena cylindrica [Rowell 1976, Brunhuber 1994]
- 0.119 mM for NADPH (mutant D196A/L197R/N198S/R201A, pH 8.3, 30°C); Bacillus subtilis [Lerchner 2016]
- 0.12 mM for NAD+; Thermus thermophilus [Vali 1980, Brunhuber 1994]
- 0.13 mM for pyruvate; Rhodobacter capsulatus [Caballero 1989]
- 0.1328 mM for NAD+ (pH 6.4, 22°C, recombinant His6-tagged enzyme); Mycobacterium tuberculosis [Giffin 2012]
- 0.14 mM for NAD+; Rhodobacter capsulatus [BRENDA reference 349567]
- 0.14 mM for NADH; Streptomyces clavuligerus [Aharonowitz 1980]
- 0.15 mM for NAD+; Rhodobacter capsulatus, Bilophila wadsworthia [Caballero 1989, Laue 2000]
- 0.15 mM for NAD+ (45°C, mutant enzyme I198R); Phormidium lapideum [Ashida 2004]
- 0.16 mM for NAD+; Klebsiella aerogenes [Chowdhury 1998]
- 0.16 mM for NAD+ (pH 10.0, 50°C); Shewanella sp. [Irwin 2003]
- 0.16 mM for pyruvate (pH 8.5, 82°C); Archaeoglobus fulgidus [Schröder 2004]
- 0.18 mM for L-Ala; Thermus thermophilus [Brunhuber 1994]
- 0.18 mM for NAD+; Streptomyces fradiae, Bacillus subtilis, Bacillus cereus [Vancura 1989, Yoshida 1965, Vali 1980, Galkin 1999, Brunhuber 1994]
- 0.18 mM for NAD+ (25°C); Vibrio proteolyticus [Kato 2003]
- 0.18 mM for NAD+ (soluble enzyme); Bacillus cereus [Muresan 1983]
- 0.197 mM for NADH (pH 8.5, 60°C); Thielaviopsis paradoxa [Al-Onazi 2011]
- 0.2 mM for NAD+; Carnobacterium sp., Bacillus japonicum [Galkin 1999, Brunhuber 1994]
- 0.2 mM for NAD+ (recombinant His-tagged mutant K73Q, pH 10.5, 40°C); Alkalihalophilus pseudofirmus [He 2018]
- 0.2 mM for NADH; Halobacterium salinarum [Kim 1977, Brunhuber 1994]
- 0.2 mM for pyruvate; Thermus caldophilus [Bae 2003]
- 0.21 mM for NAD+; Vibrio proteolyticus [Galkin 1999]
- 0.219 mM for NADPH (mutant D196A/L197R/R201A, pH 8.3, 30°C); Bacillus subtilis [Lerchner 2016]
- 0.22 mM for pyruvate; Klebsiella aerogenes [Chowdhury 1998]
- 0.22 mM for pyruvate (pH 9.0, temperature not specified in the publication); Aphanothece halophytica [BRENDA reference 762684]
- 0.23 mM for NAD+ (pH 10.0, 55°C); Shewanella sp. [Irwin 2003]
- 0.23 mM for pyruvate; Streptomyces fradiae [Vancura 1989]
- 0.24 mM for NAD+; Shewanella sp. [Galkin 1999]
- 0.25 mM for NADH; Rhodobacter capsulatus [Caballero 1989]
- 0.26 mM for NAD+; Lysinibacillus sphaericus [Ohshima 1990]
- 0.274 mM for NAD+ (pH 9.5, 60°C); Thielaviopsis paradoxa [Al-Onazi 2011]
- 0.29 mM for pyruvate; Streptomyces phaeochromogenes [Itoh 1983]
- 0.3 mM for NAD+ (recombinant His-tagged mutant K73A, pH 10.5, 40°C); Alkalihalophilus pseudofirmus [He 2018]
- 0.3 mM for NAD+ (recombinant His-tagged mutant K73F, pH 10.5, 40°C); Alkalihalophilus pseudofirmus [He 2018]
- 0.3 mM for NAD+ (recombinant His-tagged wild-type enzyme, pH 10.5, 40°C); Alkalihalophilus pseudofirmus [He 2018]
- 0.31 mM for NAD+; Mycobacterium tuberculosis [Hutter 1999]
- 0.31 mM for NAD+ (pH and temperature not specified in the publication); Mycobacterium tuberculosis [Jeong 2019]
- 0.32 mM for NADH (Sepharose-bound enzyme); Bacillus cereus [Muresan 1983]
- 0.33 mM for L-2-aminobutanoate; Lysinibacillus sphaericus [Ohashima 1979]
- 0.33 mM for pyruvate; Phormidium lapideum [Sawa 1994]
- 0.35 mM for NADP+ (30°C, mutant enzyme D198AI); Shewanella sp. [Ashida 2004]
- 0.36 mM for NAD+; Bacillus subtilis [Nitta 1974]
- 0.37 mM for L-Ala; Rhizobium sp. [Smith 1993]
- 0.37 mM for pyruvate; Rhodobacter capsulatus [BRENDA reference 349567]
- 0.39 mM for NADPH (mutant D196A, pH 8.3, 30°C); Bacillus subtilis [Lerchner 2016]
- 0.39 mM for pyruvate (pH 10.0, 5°C); Shewanella sp. [Irwin 2003]
- 0.4 mM for L-Ala; Anabaena cylindrica [Rowell 1976]
- 0.4 mM for NAD+ (recombinant His-tagged mutant K73E, pH 10.5, 40°C); Alkalihalophilus pseudofirmus [He 2018]
- 0.4 mM for NAD+ (recombinant His-tagged mutant K73R, pH 10.5, 40°C); Alkalihalophilus pseudofirmus [He 2018]
- 0.4 mM for NAD+ (recombinant His-tagged mutant K73Y, pH 10.5, 40°C); Alkalihalophilus pseudofirmus [He 2018]
- 0.429 mM for NADH (mutant D196A, pH 8.3, 30°C); Bacillus subtilis [Lerchner 2016]
- 0.43 mM for pyruvate; Rhizobium sp. [Smith 1993]
- 0.448 mM for NADPH (wild-type, pH 8.3, 30°C); Bacillus subtilis [Lerchner 2016]
- 0.45 mM for L-Ala; Rhodobacter capsulatus [BRENDA reference 349567]
- 0.47 mM for L-Ala; Klebsiella aerogenes [Chowdhury 1998]
- 0.48 mM for 2-oxobutyrate (pH 8.5, 82°C); Archaeoglobus fulgidus [Schröder 2004]
- 0.48 mM for pyruvate; Bacillus cereus [Brunhuber 1994]
- 0.48 mM for pyruvate (soluble enzyme); Bacillus cereus [Muresan 1983]
- 0.49 mM for pyruvate; Bacillus japonicum [Brunhuber 1994]
- 0.5 mM for NAD+; Halobacterium salinarum [Kim 1977, Brunhuber 1994]
- 0.5 mM for pyruvate; Lysinibacillus sphaericus, Streptomyces clavuligerus [Ohshima 1990, Aharonowitz 1980]
- 0.52 mM for pyruvate (Sepharose-bound enzyme); Bacillus cereus [Muresan 1983]
- 0.53 mM for NAD+ (pH 10.2, 37°C); Mycobacterium tuberculosis [Saxena 2015]
- 0.53 mM for pyruvate; Bacillus subtilis [Yoshida 1965]
- 0.54 mM for pyruvate; Bacillus subtilis [Yoshida 1965, Vali 1980, Brunhuber 1994]
- 0.55 mM for pyruvate; Priestia megaterium [Honorat 1990]
- 0.56 mM for pyruvate; Kitasatospora aureofaciens [Vancurova 1988, Brunhuber 1994]
- 0.56 mM for pyruvate (recombinant enzyme, pH 9.0, 55°C); Helicobacter aurati [Hu 2020]
- 0.6 mM for NAD+ (pH 8.5, 82°C); Archaeoglobus fulgidus [Schröder 2004]
- 0.61 mM for pyruvate (25°C); Vibrio proteolyticus [Kato 2003]
- 0.67 mM for NADP+ (30°C, mutant enzyme D198G); Shewanella sp. [Ashida 2004]
- 0.68 mM for pyruvate; Bradyrhizobium japonicum [Mueller 1982]
- 0.71 mM for L-Ala (pH 8.5, 82°C); Archaeoglobus fulgidus [Schröder 2004]
- 0.72 mM for L-alanine (pH 10.0, temperature not specified in the publication); Aphanothece halophytica [BRENDA reference 762684]
- 0.75 mM for pyruvate; Thermus thermophilus [Vali 1980, Brunhuber 1994]
- 0.76 mM for pyruvate (wild type enzyme, in 1 M NH4Cl/NH3, pH 7.4, at 25°C); Mycobacterium tuberculosis [Agren 2008]
- 0.76-2.8 mM for pyruvate (pH and temperature not specified in the publication); Mycobacterium tuberculosis [Jeong 2019]
- 0.8 mM for pyruvate; Halobacterium salinarum [Kim 1977, Brunhuber 1994]
- 0.8 mM for pyruvate (pH 10.0, 25°C); Shewanella sp. [Irwin 2003]
- 0.8 mM for pyruvate (pH 10.0, 40°C); Shewanella sp. [Irwin 2003]
- 0.82 mM for NH4+; Halobacterium salinarum [Brunhuber 1994]
- 0.887 mM for NADH (mutant D196A/L197R, pH 8.3, 30°C); Bacillus subtilis [Lerchner 2016]
- 0.95 mM for pyruvate; Halobacterium salinarum [Brunhuber 1994]
- 0.97 mM for oxaloacetate (pH 8.5, 82°C); Archaeoglobus fulgidus [Schröder 2004]
- 1 mM for L-Ala; Bacillus japonicum [Brunhuber 1994]
- 1 mM for L-alanine (recombinant His-tagged mutant K73A, pH 10.5, 40°C); Alkalihalophilus pseudofirmus [He 2018]
- 1 mM for NAD+ (recombinant His-tagged mutant K73S, pH 10.5, 40°C); Alkalihalophilus pseudofirmus [He 2018]
- 1.1 mM for NADP+ (30°C, mutant enzyme D198V); Shewanella sp. [Ashida 2004]
- 1.1 mM for pyruvate; Streptomyces clavuligerus, Bilophila wadsworthia [Aharonowitz 1980, Laue 2000]
- 1.18 mM for NAD+ (Sepharose-bound enzyme); Bacillus cereus [Muresan 1983]
- 1.25 mM for L-alanine; Rhodobacter capsulatus [Caballero 1989]
- 1.35 mM for L-alanine (pH 9.5, 60°C); Thielaviopsis paradoxa [Al-Onazi 2011]
- 1.45 mM for pyruvate; Mycobacterium tuberculosis [Hutter 1999]
- 1.5 mM for NAD+; Halobacterium salinarum [Brunhuber 1994]
- 1.6 mM for L-Ala; Bilophila wadsworthia [Laue 2000]
- 1.61 mM for 3-Fluoropyruvate; Lysinibacillus sphaericus [Ohshima 1989]
- 1.63 mM for L-Ala (at pH 8.6); Bacillus subtilis [Forde 2005]
- 1.67 mM for NAD+; Geobacillus stearothermophilus [Sakamoto 1990]
- 1.7 mM for L-Ala; Bacillus subtilis [Vali 1980]
- 1.7 mM for pyruvate; Lysinibacillus sphaericus [Ohashima 1979]
- 1.73 mM for L-Ala; Bacillus subtilis [Yoshida 1965, Galkin 1999, Brunhuber 1994]
- 1.8 mM for NAD+; Thermus caldophilus [Bae 2003]
- 1.9 mM for L-Ala (pH 8.0); Streptomyces phaeochromogenes [Itoh 1983]
- 1.91 mM for glyoxylate (pH 8.5, temperature not specified in the publication); Aphanothece halophytica [BRENDA reference 762684]
- 1.96 mM for L-Ala (at pH 7.4); Bacillus subtilis [Forde 2005]
- 10 mM for L-Ala; Streptomyces fradiae [Vancura 1989]
- 10.1 mM for L-Ala (pH 10.0, 10°C); Shewanella sp. [Irwin 2003]
- 10.5 mM for L-alanine; Lysinibacillus sphaericus [Ohshima 1990]
- 10.6 mM for L-Ala (pH 10.0, 15°C); Shewanella sp. [Irwin 2003]
- 10.8 mM for L-Ala (pH 10.0, 45°C); Shewanella sp. [Irwin 2003]
- 1060 mM for NH3; Lysinibacillus sphaericus [Ohshima 1989]
- 11 mM for 2-oxo-3-methylbutanoate; Lysinibacillus sphaericus [Ohashima 1979]
- 11 mM for 2-oxobutanoate; Lysinibacillus sphaericus [Ohashima 1979]
- 11.3 mM for L-Ala (Sepharose-bound enzyme); Bacillus cereus [Muresan 1983]
- 11.4 mM for NAD+ (30°C, mutant enzyme D198L); Shewanella sp. [Ashida 2004]
- 11.6 mM for NH4+; Streptomyces fradiae [Vancura 1989]
- 110 mM for NH3 (25°C); Vibrio proteolyticus [Kato 2003]
- 111 mM for NH4+; Phormidium lapideum [Sawa 1994]
- 12 mM for 3-methyl-2-oxobutanoate; Bacillus subtilis [Yoshida 1965]
- 12 mM for glyoxylate; Lysinibacillus sphaericus [Ohashima 1979]
- 12.5 mM for L-Ala; Bacillus cereus [Brunhuber 1994]
- 12.5 mM for L-Ala (soluble enzyme); Bacillus cereus [Muresan 1983]
- 13.3 mM for L-alanine; Geobacillus stearothermophilus [Sakamoto 1990]
- 13.8 mM for L-Ala; Mycobacterium tuberculosis [Hutter 1999]
- 14-16 mM for L-alanine (pH and temperature not specified in the publication); Mycobacterium tuberculosis [Jeong 2019]
- 15.64 mM for L-Ala (wild type enzyme, in 125 mM glycine/KOH (pH 10.2), at 25°C); Mycobacterium tuberculosis [Agren 2008]
- 150 mM for L-Val; Bacillus subtilis [Yoshida 1965]
- 16 mM for glyoxalate; Bacillus subtilis [Yoshida 1965]
- 16 mM for NH4+; Rhodobacter capsulatus [Caballero 1989]
- 17.3 mM for NH4+ (pH 8.5, 82°C); Archaeoglobus fulgidus [Schröder 2004]
- 176 mM for L-2-aminobutanoate; Bacillus subtilis [Yoshida 1965]
- 2 mM for L-alanine (recombinant His-tagged mutant K73E, pH 10.5, 40°C); Alkalihalophilus pseudofirmus [He 2018]
- 2-3 mM for L-Ala (pH 10.0, 55°C); Shewanella sp. [Irwin 2003]
- 2.03 mM for L-alanine (pH 10.5, 25°C, recombinant enzyme); Amycolatopsis sulphurea [Aktas 2021]
- 2.1 mM for NADP+ (30°C, mutant enzyme D198L); Shewanella sp. [Ashida 2004]
- 2.23 mM for L-alanine (recombinant enzyme, pH 8.0, 55°C); Helicobacter aurati [Hu 2020]
- 2.3 mM for NH3 (pH 6.4, 22°C, recombinant His6-tagged enzyme); Mycobacterium tuberculosis [Giffin 2012]
- 2.4 mM for 2-oxobutanoate; Streptomyces fradiae [Vancura 1989]
- 2.5 mM for Hydroxypyruvate; Bacillus subtilis [Yoshida 1965]
- 2.5 mM for oxaloacetate; Streptomyces fradiae [Vancura 1989]
- 2.6 mM for L-Ala; Thermus caldophilus [Bae 2003]
- 2.8 mM for NADP+ (45°C, mutant enzyme I198R); Phormidium lapideum [Ashida 2004]
- 2.8 mM for pyruvate (pH 6.4, 22°C, recombinant His6-tagged enzyme); Mycobacterium tuberculosis [Giffin 2012]
- 20 mM for NH4+; Streptomyces clavuligerus [Aharonowitz 1980]
- 22 mM for NH4+ (Sepharose-bound enzyme); Bacillus cereus [Muresan 1983]
- 23 mM for 2-oxobutanoate; Bacillus subtilis [Yoshida 1965]
- 23 mM for 2-oxopentanoate; Lysinibacillus sphaericus [Ohashima 1979]
- 235 mM for NH4+; Priestia megaterium [Honorat 1990]
- 24 mM for L-serine (wild-type, pH 10.2, temperature not specified in the publication); Mycobacterium tuberculosis [Fernandes 2015]
- 24 mM for NH4+; Desulfovibrio desulfuricans [Germano 1968]
- 25 mM for NH4+ (pH 10.0, 25°C); Shewanella sp. [Irwin 2003]
- 250 mM for L-Ile; Bacillus subtilis [Yoshida 1965]
- 26 mM for NH4+; Pseudomonas sp. [Brunhuber 1994]
- 28 mM for NH4+; Rhodobacter capsulatus [BRENDA reference 349567]
- 28 mM for NH4+ (pH 10.0, 5°C); Shewanella sp. [Irwin 2003]
- 28.2 mM for NH3; Lysinibacillus sphaericus [Ohshima 1989]
- 3 mM for L-alanine (recombinant His-tagged mutant K73Q, pH 10.5, 40°C); Alkalihalophilus pseudofirmus [He 2018]
- 3 mM for L-alanine (recombinant His-tagged mutant K73Y, pH 10.5, 40°C); Alkalihalophilus pseudofirmus [He 2018]
- 3 mM for NAD+ (30°C, mutant enzyme D198G); Shewanella sp. [Ashida 2004]
- 3 mM for oxaloacetate; Anabaena cylindrica [Rowell 1976]
- 3-3.5 mM for NH3 (pH 8.5, 60°C); Thielaviopsis paradoxa [Al-Onazi 2011]
- 3.6 mM for L-Ala (pH 9.0); Streptomyces phaeochromogenes [Itoh 1983]
- 3.8 mM for L-Ala; Carnobacterium sp. [Galkin 1999]
- 30 mM for L-Ala; Vibrio proteolyticus [Galkin 1999]
- 30 mM for L-Ala (25°C); Vibrio proteolyticus [Kato 2003]
- 30 mM for NH4+; Bacillus cereus [Brunhuber 1994]
- 30 mM for NH4+ (pH 10.0, 40°C); Shewanella sp. [Irwin 2003]
- 30 mM for NH4+ (soluble enzyme); Bacillus cereus [Muresan 1983]
- 31 mM for NH4+; Bilophila wadsworthia [Laue 2000]
- 33 mM for 2-oxopentanoate; Bacillus subtilis [Yoshida 1965]
- 35-2900 mM for NH3 (pH and temperature not specified in the publication); Mycobacterium tuberculosis [Jeong 2019]
- 35.4 mM for NH4+; Mycobacterium tuberculosis [Hutter 1999]
- 38 mM for NH4+; Lysinibacillus sphaericus, Bacillus subtilis [Ohshima 1990, Yoshida 1965, Vali 1980, Brunhuber 1994]
- 39.4 mM for NH4+; Thermus caldophilus [Bae 2003]
- 4 mM for L-alanine (recombinant His-tagged mutant K73F, pH 10.5, 40°C); Alkalihalophilus pseudofirmus [He 2018]
- 4 mM for L-alanine (recombinant His-tagged mutant K73R, pH 10.5, 40°C); Alkalihalophilus pseudofirmus [He 2018]
- 4 mM for L-alanine (recombinant His-tagged mutant K73S, pH 10.5, 40°C); Alkalihalophilus pseudofirmus [He 2018]
- 4 mM for L-alanine (recombinant His-tagged wild-type enzyme, pH 10.5, 40°C); Alkalihalophilus pseudofirmus [He 2018]
- 4 mM for NADP+ (30°C, wild-type enzyme); Shewanella sp. [Ashida 2004]
- 4.2 mM for L-Ala; Thermus thermophilus [Vali 1980]
- 4.3 mM for L-alanine (pH 6.4, 22°C, recombinant His6-tagged enzyme); Mycobacterium tuberculosis [Giffin 2012]
- 4.3 mM for pyruvate; Pseudomonas sp. [Brunhuber 1994]
- 45 mM for 4-methyl-2-oxopentanoate; Bacillus subtilis [Yoshida 1965]
- 5 mM for L-Ala; Kitasatospora aureofaciens, Phormidium lapideum [Vancurova 1988, Sawa 1994, Brunhuber 1994]
- 5 mM for pyruvate; Geobacillus stearothermophilus, Desulfovibrio desulfuricans [Sakamoto 1990, Germano 1968]
- 5.2 mM for NAD+ (30°C, mutant enzyme D198V); Shewanella sp. [Ashida 2004]
- 5.3 mM for L-Ala; Halobacterium salinarum [Brunhuber 1994]
- 5.4 mM for L-Ala; Bacillus subtilis [Nitta 1974]
- 5.5 mM for NH4+; Rhizobium sp. [Smith 1993]
- 5.6 mM for NAD+ (30°C, mutant enzyme D198AI); Shewanella sp. [Ashida 2004]
- 50 mM for NADH; Thermus caldophilus [Bae 2003]
- 500 mM for NH4+; Halobacterium salinarum [Brunhuber 1994]
- 53 mM for L-alanine (wild-type, pH 10.2, temperature not specified in the publication); Mycobacterium tuberculosis [Fernandes 2015]
- 57 mM for L-Ser; Bacillus subtilis [Yoshida 1965]
- 59 mM for NH3; Thermus thermophilus [Vali 1980, Brunhuber 1994]
- 6.67 mM for NH4+; Kitasatospora aureofaciens [Vancurova 1988, Brunhuber 1994]
- 61 mM for NH4+; Streptomyces phaeochromogenes [Itoh 1983]
- 62 mM for L-norvaline; Bacillus subtilis [Yoshida 1965]
- 66.7 mM for NH4+; Klebsiella aerogenes [Chowdhury 1998]
- 7 mM for 2-Oxohexanoate; Bacillus subtilis [Yoshida 1965]
- 7 mM for L-Ala; Halobacterium salinarum [Kim 1977, Brunhuber 1994]
- 7.1 mM for L-Ala (pH 10.0); Streptomyces phaeochromogenes [Itoh 1983]
- 7.6 mM for L-Ala; Shewanella sp. [Galkin 1999]
- 8 mM for NH4+; Anabaena cylindrica [Brunhuber 1994]
- 8.16 mM for pyruvate (pH 8.5, 60°C); Thielaviopsis paradoxa [Al-Onazi 2011]
- 8.9 mM for NH4+; Bacillus japonicum [Brunhuber 1994]
- 80 mM for 3-hydroxypyruvate; Lysinibacillus sphaericus [Ohashima 1979]
- 9.1 mM for L-Ala; Streptomyces clavuligerus [Aharonowitz 1980]
- 9.7 mM for L-Ala (pH 10.0, 25°C); Shewanella sp. [Irwin 2003]

kcat:
- amination: maximal turnover is about 650000 per min, deamination: maximal turnover is 54000 per min; Bacillus subtilis [Yoshida 1965]
- 0.24 s-1 for L-serine (wild-type, pH 10.2, temperature not specified in the publication); Mycobacterium tuberculosis [Fernandes 2015]
- 1.3 s-1 for NADP+ (45°C, mutant enzyme I198R); Phormidium lapideum [Ashida 2004]
- 1.6 s-1 for NADP+ (30°C, wild-type enzyme); Shewanella sp. [Ashida 2004]
- 1.9 s-1 for NAD+ (30°C, mutant enzyme D198L); Shewanella sp. [Ashida 2004]
- 10 s-1 for L-alanine (recombinant His-tagged wild-type enzyme, pH 10.5, 40°C); Alkalihalophilus pseudofirmus [He 2018]
- 1008 s-1 for NADH (pH 10.0, 5°C); Shewanella sp. [Irwin 2003]
- 11.1 s-1 for NADPH (wild-type, pH 8.3, 30°C); Bacillus subtilis [Lerchner 2016]
- 113 s-1 for oxaloacetate (pH 8.5, 82°C); Archaeoglobus fulgidus [Schröder 2004]
- 118 s-1 for NADH (pH 8.5, 82°C); Archaeoglobus fulgidus [Schröder 2004]
- 118 s-1 for NH4+ (pH 8.5, 82°C); Archaeoglobus fulgidus [Schröder 2004]
- 118 s-1 for pyruvate (pH 8.5, 82°C); Archaeoglobus fulgidus [Schröder 2004]
- 12.65 s-1 for NADPH (mutant D196A/L197R/R201A, pH 8.3, 30°C); Bacillus subtilis [Lerchner 2016]
- 126 s-1 for L-Ala (wild type enzyme, in 125 mM glycine/KOH (pH 10.2), at 25°C); Mycobacterium tuberculosis [Agren 2008]
- 128 s-1 for NAD+ (pH 10.0, 35°C); Shewanella sp. [Irwin 2003]
- 13.24 s-1 for L-alanine (pH 10.5, 25°C, recombinant enzyme); Amycolatopsis sulphurea [Aktas 2021]
- 13.96 s-1 for NADH (wild-type, pH 8.3, 30°C); Bacillus subtilis [Lerchner 2016]
- 143 s-1 for 2-oxobutyrate (pH 8.5, 82°C); Archaeoglobus fulgidus [Schröder 2004]
- 16.57 s-1 for NADPH (mutant D196A/L197R/N198S/R201A, pH 8.3, 30°C); Bacillus subtilis [Lerchner 2016]
- 163 s-1 for NAD+ (pH 10.0, 55°C); Shewanella sp. [Irwin 2003]
- 1755 s-1 for NH4+ (pH 10.0, 25°C); Shewanella sp. [Irwin 2003]
- 18 s-1 for L-alanine (recombinant His-tagged mutant K73A, pH 10.5, 40°C); Alkalihalophilus pseudofirmus [He 2018]
- 19 s-1 for NAD+ (pH 10.0, 10°C); Shewanella sp. [Irwin 2003]
- 1963 s-1 for pyruvate (pH 10.0, 25°C); Shewanella sp. [Irwin 2003]
- 2 s-1 for L-alanine (recombinant His-tagged mutant K73Q, pH 10.5, 40°C); Alkalihalophilus pseudofirmus [He 2018]
- 2 s-1 for NAD+ (recombinant His-tagged mutant K73Q, pH 10.5, 40°C); Alkalihalophilus pseudofirmus [He 2018]
- 207 s-1 for NAD+ (pH 10.0, 45°C); Shewanella sp. [Irwin 2003]
- 211 s-1 for NAD+ (pH 10.0, 50°C); Shewanella sp. [Irwin 2003]
- 215 s-1 for L-Ala (pH 10.0, 55°C); Shewanella sp. [Irwin 2003]
- 2209 s-1 for NADH (pH 10.0, 25°C); Shewanella sp. [Irwin 2003]
- 228 s-1 for L-Ala (pH 10.0, 45°C); Shewanella sp. [Irwin 2003]
- 24.1 s-1 for NADP+ (30°C, mutant enzyme D198G); Shewanella sp. [Ashida 2004]
- 2472 s-1 for NH4+ (pH 10.0, 40°C); Shewanella sp. [Irwin 2003]
- 2562 s-1 for pyruvate (pH 10.0, 40°C); Shewanella sp. [Irwin 2003]
- 28.83 s-1 for NADPH (mutant D196A/L197R, pH 8.3, 30°C); Bacillus subtilis [Lerchner 2016]
- 2871 s-1 for NADH (pH 10.0, 40°C); Shewanella sp. [Irwin 2003]
- 3 s-1 for L-alanine (recombinant His-tagged mutant K73E, pH 10.5, 40°C); Alkalihalophilus pseudofirmus [He 2018]
- 34.7 s-1 for NAD+ (30°C, wild-type enzyme); Shewanella sp. [Ashida 2004]
- 36.07 s-1 for NADH (mutant D196A, pH 8.3, 30°C); Bacillus subtilis [Lerchner 2016]
- 37.8 s-1 for NADP+ (30°C, mutant enzyme D198AI); Shewanella sp. [Ashida 2004]
- 4 s-1 for L-alanine (recombinant His-tagged mutant K73F, pH 10.5, 40°C); Alkalihalophilus pseudofirmus [He 2018]
- 4 s-1 for L-alanine (recombinant His-tagged mutant K73R, pH 10.5, 40°C); Alkalihalophilus pseudofirmus [He 2018]
- 4 s-1 for L-alanine (recombinant His-tagged mutant K73S, pH 10.5, 40°C); Alkalihalophilus pseudofirmus [He 2018]
- 4 s-1 for L-alanine (recombinant His-tagged mutant K73Y, pH 10.5, 40°C); Alkalihalophilus pseudofirmus [He 2018]
- 4.8 s-1 for NADP+ (30°C, mutant enzyme D198L); Shewanella sp. [Ashida 2004]
- 40.58 s-1 for NADPH (mutant D196A, pH 8.3, 30°C); Bacillus subtilis [Lerchner 2016]
- 41 s-1 for NAD+ (pH 10.0, 15°C); Shewanella sp. [Irwin 2003]
- 41.2 s-1 for NAD+ (30°C, mutant enzyme D198G); Shewanella sp. [Ashida 2004]
- 41.2 s-1 for NAD+ (30°C, mutant enzyme D198V); Shewanella sp. [Ashida 2004]
- 43.5 s-1 for NAD+ (30°C, mutant enzyme D198AI); Shewanella sp. [Ashida 2004]
- 44.48 s-1 for NADH (mutant D196A/L197R, pH 8.3, 30°C); Bacillus subtilis [Lerchner 2016]
- 45 s-1 for L-Ala (pH 10.0, 10°C); Shewanella sp. [Irwin 2003]
- 5 s-1 for NAD+ (recombinant His-tagged mutant K73E, pH 10.5, 40°C); Alkalihalophilus pseudofirmus [He 2018]
- 5 s-1 for NAD+ (recombinant His-tagged mutant K73Y, pH 10.5, 40°C); Alkalihalophilus pseudofirmus [He 2018]
- 50.2 s-1 for NADP+ (30°C, mutant enzyme D198V); Shewanella sp. [Ashida 2004]
- 6 s-1 for NAD+ (recombinant His-tagged mutant K73F, pH 10.5, 40°C); Alkalihalophilus pseudofirmus [He 2018]
- 6 s-1 for NAD+ (recombinant His-tagged wild-type enzyme, pH 10.5, 40°C); Alkalihalophilus pseudofirmus [He 2018]
- 6.1 s-1 for L-Ala (pH 8.5, 82°C); Archaeoglobus fulgidus [Schröder 2004]
- 6.1 s-1 for NAD+ (pH 8.5, 82°C); Archaeoglobus fulgidus [Schröder 2004]
- 63 s-1 for NAD+ (pH 10.0, 25°C); Shewanella sp. [Irwin 2003]
- 67 s-1 for L-Ala (pH 10.0, 15°C); Shewanella sp. [Irwin 2003]
- 694 s-1 for pyruvate (wild type enzyme, in 1 M NH4Cl/NH3, pH 7.4, at 25°C); Mycobacterium tuberculosis [Agren 2008]
- 7 s-1 for NAD+ (recombinant His-tagged mutant K73R, pH 10.5, 40°C); Alkalihalophilus pseudofirmus [He 2018]
- 7 s-1 for NAD+ (recombinant His-tagged mutant K73S, pH 10.5, 40°C); Alkalihalophilus pseudofirmus [He 2018]
- 7.5 s-1 for L-alanine (wild-type, pH 10.2, temperature not specified in the publication); Mycobacterium tuberculosis [Fernandes 2015]
- 75 s-1 for L-Ala (pH 10.0, 25°C); Shewanella sp. [Irwin 2003]
- 8 s-1 for NAD+ (recombinant His-tagged mutant K73A, pH 10.5, 40°C); Alkalihalophilus pseudofirmus [He 2018]
- 888 s-1 for pyruvate (pH 10.0, 5°C); Shewanella sp. [Irwin 2003]
- 9.5 s-1 for NAD+ (30°C, mutant enzyme R199I); Shewanella sp. [Ashida 2004]
- 9.6 s-1 for L-2-aminobutyrate (pH 8.5, 82°C); Archaeoglobus fulgidus [Schröder 2004]
- 95.4 s-1 for NAD+ (45°C, mutant enzyme I198R); Phormidium lapideum [Ashida 2004]
- 95.5 s-1 for NAD+ (45°C, wild-type enzyme); Phormidium lapideum [Ashida 2004]
- 977 s-1 for NH4+ (pH 10.0, 5°C); Shewanella sp. [Irwin 2003]

References:
[Nitta 1974] Nitta, Y.; Yasuda, Y.; Tochikubo, K.; Hachisuka, Y. L-Amino acid dehydrogenases in Bacillus subtilis spores (1974), J. Bacteriol., 117, 588-592.
[Sakamoto 1990] Sakamoto, Y.; Nagata, S.; Esaki, N.; Tanaka, H.; Soda, K. Gene cloning, purification and characterization of thermostable alanine dehydrogenase of bacillus stearothermophilus (1990), J. Ferment. Bioeng., 69, 154-158.
[Ohshima 1990] Ohshima, T.; Sakane, M.; Yamazaki, T.; Soda, K. Thermostable alanine dehydrogenase from thermophilic Bacillus sphaericus DSM 462. Purification, characterization and kinetic mechanism (1990), Eur. J. Biochem., 191, 715-720.
[Honorat 1990] Honorat, A.; Monot, F.; Ballerini, D. Synthesis of L-alanine and L-valine by enzyme systems from Bacillus megaterium (1990), Enzyme Microb. Technol., 12, 515-520.
[Ohshima 1989] Ohshima, T.; Wandrey, C.; Conrad, D. Continous production of 3-fluoro-L-alanine dehydrogenase (1989), Biotechnol. Bioeng., 34, 394-397.
[Caballero 1989] Caballero, F.J.; Cardenas, J.; Castillo, F. Purification and properties of L-alanine dehydrogenase of the phototrophic bacterium Rhodobacter capsulatus E1F1 (1989), J. Bacteriol., 171, 3205-3210.
[Vancura 1989] Vancura, A.; Vancurova, I.; Volc, J.; Jones, S.K.T.; Flieger, M.; Basarova, G.; Behal, V. Alanine dehydrogenase from Streptomyces fradiae. Purification and properties (1989), Eur. J. Biochem., 179, 221-227.
[Vancurova 1988] Vancurova, I.; Vancura, A.; Volc, J.; Neuzil, J.; Flieger, M.; Basarova, G.; Behal, V. Purification and partial characterization of alanine dehydrogenase from Streptomyces aureofaciens (1988), Arch. Microbiol., 150, 438-440.
[Yoshida 1965] Yoshida, A.; Freese, E. Enzymic properties of Alanine dehydrogenase of Bacillus subtilis (1965), Biochim. Biophys. Acta, 96, 248-262.
[Itoh 1983] Itoh, N.; Morikawa, R.; Itoh, N.; Morikawa, R. Crystallization and properties of L-alanine dehydrogenase from Streptomyces phaeochromogenes (1983), Agric. Biol. Chem., 47, 2511-2519.
[Germano 1968] Germano, G.J.; Anderson, K.E. Purification and properties of L-alanine dehydrogenase from Desulfovibrio desulfuricans (1968), J. Bacteriol., 96, 55-60.
[Sawa 1994] Sawa, Y.; Tani, M.; Murata, K.; Shibata, H.; Ochiai, H. Purification and characterization of alanine dehydrogenase from a cyanobacterium, Phormidium lapideum (1994), J. Biochem., 116, 995-1000.
[Muresan 1983] Muresan, L.; Vancea, D.; Presecan, E.; Porumb, H.; Lascu, I.; Oarga, M.; Matinca, D.; Abrudan, I.; Barzu, O. Catalytic properties of Sepharose-bound L-alanine dehydrogenase from Bacillus cereus (1983), Biochim. Biophys. Acta, 742, 617-622.
[Mueller 1982] Mueller, P.; Werner, D. Alanine dehydrogenase from bacteroids and free living cells of Rhizobium japonicum (1982), Z. Naturforsch. C, 37, 927-936.
[BRENDA reference 349567] BRENDA reference 349567 
[Vali 1980] Vali, Z.; Kilar, F.; Lakatos, S.; Venyaminov, S.A.; Zavodszky, P. L-Alanine dehydrogenase from Thermus thermophilus (1980), Biochim. Biophys. Acta, 615, 34-47.
[Aharonowitz 1980] Aharonowitz, Y.; Friedrich, C.G. Alanine dehydrogenase of the beta-lactam antibiotic producer Streptomyces clavuligerus (1980), Arch. Microbiol., 125, 137-142.
[Ohashima 1979] Ohashima, T.; Soda, K. Purification and properties of alanine dehydrogenase from Bacillus sphaericus (1979), Eur. J. Biochem., 100, 29-39.
[Kim 1977] Kim, E.K.; Fitt, P.S. Partial purification and properties of Halobacterium cutirubrum L-alanine dehydrogenase (1977), Biochem. J., 161, 313-320.
[Rowell 1976] Rowell, P.; Stewart, W.D.P. Alanine dehydrogenase of the N2-fixing blue-green alga, Anbabaena cylindrica (1976), Arch. Microbiol., 107, 115-124.
[Laue 2000] Laue, H.; Cook, A.M. Purification, properties and primary structure of alanine dehydrogenase involved in taurine metabolism in the anaerobe Bilophila wadsworthia (2000), Arch. Microbiol., 174, 162-167.
[Smith 1993] Smith, M.T.; Emerich, D.W. Alanine dehydrogenase from soybean nodule bacteroids: purification and properties (1993), Arch. Biochem. Biophys., 304, 379-385.
[Hutter 1999] Hutter, B.; Singh, M. Properties of the 40 kDa antigen of Mycobacterium tuberculosis, a functional L-alanine dehydrogenase (1999), Biochem. J., 343, 669-672.
[Galkin 1999] Galkin, A.; Kulakova, L.; Ashida, H.; Sawa, Y.; Esaki, N. Cold-adapted alanine dehydrogenases from two antarctic bacterial strains: gene cloning, protein characterization, and comparison with mesophilic and thermophilic counterparts (1999), Appl. Environ. Microbiol., 65, 4014-4020.
[Chowdhury 1998] Chowdhury, E.K.; Saitoh, T.; Nagata, S.; Ashiuchi, M.; Misono, H. Alanine dehydrogenase from Enterobacter aerogenes: purification, characterization, and primary structure (1998), Biosci. Biotechnol. Biochem., 62, 2357-2363.
[Brunhuber 1994] Brunhuber, N.M.W.; Blanchard, J.S. The biochemistry and enzymology of amino acid dehydrogenases (1994), Crit. Rev. Biochem. Mol. Biol., 29, 415-467.
[Irwin 2003] Irwin, J.A.; Lynch, S.V.; Coughlan, S.; Baker, P.J.; Gudmundsson, H.M.; Alfredsson, G.A.; Rice, D.W.; Engel, P.C. Alanine dehydrogenase from the psychrophilic bacterium strain PA-43: overexpression, molecular characterization, and sequence analysis (2003), Extremophiles, 7, 135-143.
[Schröder 2004] Schröder, I.; Vadas, A.; Johnson, E.; Lim, S.; Monbouquette, H.G. A novel archaeal alanine dehydrogenase homologous to ornithine cyclodeaminase and mu-crystallin (2004), J. Bacteriol., 186, 7680-7689.
[Bae 2003] Bae, J.D.; Cho, Y.J.; Kim, D.I.; Lee, D.S.; Shin, H.J. Purification and biochemical characterization of recombinant alanine dehydrogenase from Thermus caldophilus GK24 (2003), J. Microbiol. Biotechnol., 13, 628-631.
[Kato 2003] Kato, S.i.; Ohshima, T.; Galkin, A.; Kulakova, L.; Yoshimura, T.; Esaki, N. Purification and characterization of alanine dehydrogenase from a marine bacterium,Vibrio proteolyticus (2003), J. Mol. Catal. B, 23, 373-378.
[Ashida 2004] Ashida, H.; Galkin, A.; Kulakova, L.; Sawa, Y.; Nakajima, N.; Esaki, N. Conversion of cofactor specificities of alanine dehydrogenases by site-directed mutagenesis (2004), J. Mol. Catal. B, 30, 173-176.
[Baysal 2002] Baysal, S.H.; Yasa, I.; Uslan, A.H. Screening and simple purification of alanine dehydrogenase in Bacillus strains (2002), Prep. Biochem. Biotechnol., 32, 277-285.
[Forde 2005] Forde, J.; Oakey, L.; Jennings, L.; Mulcahy, P. Fundamental differences in bioaffinity of amino acid dehydrogenases for N6- and S6-linked immobilized cofactors using kinetic-based enzyme-capture strategies (2005), Anal. Biochem., 338, 102-112.
[Agren 2008] Agren, D.; Stehr, M.; Berthold, C.L.; Kapoor, S.; Oehlmann, W.; Singh, M.; Schneider, G. Three-dimensional structures of apo- and holo-L-alanine dehydrogenase from Mycobacterium tuberculosis reveal conformational changes upon coenzyme binding (2008), J. Mol. Biol., 377, 1161-1173.
[Al-Onazi 2011] Al-Onazi, M.; Al-Dahain, S.; El-Ansary, A.; Marraiki, N. Isolation and characterization of Thielaviopsis paradoxa L-alanine dehydrogenase (2011), Asian J. Appl. Sci., 4, 702-711.
[Giffin 2012] Giffin, M.M.; Modesti, L.; Raab, R.W.; Wayne, L.G.; Sohaskey, C.D. ald of Mycobacterium tuberculosis encodes both the alanine dehydrogenase and the putative glycine dehydrogenase (2012), J. Bacteriol., 194, 1045-1054.
[Reshma 2016] Reshma, R.S.; Saxena, S.; Bobesh, K.A.; Jeankumar, V.U.; Gunda, S.; Yogeeswari, P.; Sriram, D. Design and development of new class of Mycobacterium tuberculosis L-alanine dehydrogenase inhibitors (2016), Bioorg. Med. Chem., 24, 4499-4508 .
[Lerchner 2016] Lerchner, A.; Jarasch, A.; Skerra, A. Engineering of alanine dehydrogenase from Bacillus subtilis for novel cofactor specificity (2016), Biotechnol. Appl. Biochem., 63, 616-624 .
[Saxena 2015] Saxena, S.; Samala, G.; Sridevi, J.P.; Devi, P.B.; Yogeeswari, P.; Sriram, D. Design and development of novel Mycobacterium tuberculosis L-alanine dehydrogenase inhibitors (2015), Eur. J. Med. Chem., 92, 401-414 .
[Fernandes 2015] Fernandes, P.; Aldeborgh, H.; Carlucci, L.; Walsh, L.; Wasserman, J.; Zhou, E.; Lefurgy, S.; Mundorff, E. Alteration of substrate specificity of alanine dehydrogenase (2015), Protein Eng. Des. Sel., 28, 29-35 .
[BRENDA reference 762684] BRENDA reference 762684 
[He 2018] He, G.; Xu, S.; Wang, S.; Zhang, Q.; Liu, D.; Chen, Y.; Ju, J.; Zhao, B. A conserved residue of L-alanine dehydrogenase from Bacillus pseudofirmus, Lys-73, participates in the catalytic reaction through hydrogen bonding (2018), Enzyme Microb. Technol., 110, 61-68 .
[Hu 2020] Hu, X.; Bai, Y.; Fan, T.P.; Zheng, X.; Cai, Y. A novel type alanine dehydrogenase from Helicobacter aurati molecular characterization and application (2020), Int. J. Biol. Macromol., 161, 636-642 .
[Jeong 2019] Jeong, J.A.; Oh, J.I. Alanine dehydrogenases in mycobacteria (2019), J. Microbiol., 57, 81-92 .
[Aktas 2021] Aktas, F. Heterologous expression and partial characterization of a new alanine dehydrogenase from Amycolatopsis sulphurea (2021), Protein J., 40, 342-347 .